PDE4D
Type: protein
Organism: Homo sapiens
Identifier: Q08499
Protein name: 3',5'-cyclic-AMP phosphodiesterase 4D

Curated causal relations that act on it:
MAPK1 (Mitogen-activated protein kinase 1) up-regulates PDE4D by phosphorylation.
  Evidence (PMID 10828059; Homo sapiens; The effect has been demonstrated using Q08499-4): The short pde4d1 isoenzyme is activated by erk2 phosphorylation this signifies that erk2 phosphorylated pde4d1 at a single site, ser491, that is cognate to the single erk2 phosphorylation site (ser579) found in pde4d3.

PKA (protein family: PRKACA, PRKACG, PRKACB) up-regulates the activity of PDE4D by phosphorylation at Ser125 (CRAMDRTsYAVETGH).
  Evidence (PMID 12023945; Chlorocebus aethiops): Phosphorylation of long PDE4 isoforms by PKA. COS1 cells were transfected to express various long PDE4 isoforms.
  Evidence (PMID 12023945; Chlorocebus aethiops): Long PDE4 isoforms from all four sub-families can be phosphorylated by protein kinase A (PKA). This leads to an increase in their activity and may thus contribute to cellular desensitization processes in cells where these isoforms are selectively expressed.These were Ser89Ala-PDE4A8, Ser133Ala-PDE4B1, Ser13Ala-PDE4C2 and Ser126Ala-PDE4D5.

PRKACA (cAMP-dependent protein kinase catalytic subunit alpha) up-regulates PDE4D by phosphorylation.
  Evidence (PMID 8663227; Homo sapiens): Phosphorylation and activation of a camp-specific phosphodiesterase by the camp-dependent protein kinase.

ERK1/2 (protein family: MAPK3, MAPK1) down-regulates PDE4D by phosphorylation.
  Evidence (PMID 10828059; Homo sapiens; The effect has been demonstrated using Q08499-2): These straddle the target residue, ser(579), for erk2 phosphorylation of pde4d3. Mutation of either or both of these docking sites prevented erk2 from being co-immunoprecipitated with pde4d3, ablated the ability of epidermal growth factor to inhibit pde4d3 through erk2 action in transfected cos cells, and attenuated the ability of erk2 to phosphorylate pde4d3 in vitro.

Gbeta (protein family: GNB5, GNB3, GNB1, GNB2, GNB4) down-regulates PDE4D by phosphorylation.
  Evidence (PMID 10828059; Homo sapiens; The effect has been demonstrated using Q08499-2): These straddle the target residue, ser(579), for erk2 phosphorylation of pde4d3. Mutation of either or both of these docking sites prevented erk2 from being co-immunoprecipitated with pde4d3, ablated the ability of epidermal growth factor to inhibit pde4d3 through erk2 action in transfected cos cells, and attenuated the ability of erk2 to phosphorylate pde4d3 in vitro.

MAPK1 (Mitogen-activated protein kinase 1) down-regulates PDE4D by phosphorylation at Ser715 (YQSTIPQsPSPAPDD).
  Evidence (PMID 16973330; Homo sapiens, macrophage; The effect has been demonstrated using Q08499-2): These straddle the target residue, ser(579), for erk2 phosphorylation of pde4d3. Mutation of either or both of these docking sites prevented erk2 from being co-immunoprecipitated with pde4d3, ablated the ability of epidermal growth factor to inhibit pde4d3 through erk2 action in transfected cos cells, and attenuated the ability of erk2 to phosphorylate pde4d3 in vitro.
  Evidence (PMID 10828059; Homo sapiens; The effect has been demonstrated using Q08499-5): These straddle the target residue, ser(579), for erk2 phosphorylation of pde4d3. Mutation of either or both of these docking sites prevented erk2 from being co-immunoprecipitated with pde4d3, ablated the ability of epidermal growth factor to inhibit pde4d3 through erk2 action in transfected cos cells, and attenuated the ability of erk2 to phosphorylate pde4d3 in vitro.
  Evidence (PMID 10022832; Homo sapiens, HEK-293 cell; The effect has been demonstrated using Q08499-2): These straddle the target residue, ser(579), for erk2 phosphorylation of pde4d3. Mutation of either or both of these docking sites prevented erk2 from being co-immunoprecipitated with pde4d3, ablated the ability of epidermal growth factor to inhibit pde4d3 through erk2 action in transfected cos cells, and attenuated the ability of erk2 to phosphorylate pde4d3 in vitro.
  Evidence (PMID 10828059; Homo sapiens; The effect has been demonstrated using Q08499-2): Long pde4d forms are inhibited by erk2 phosphorylation

MAPK3 (Mitogen-activated protein kinase 3) down-regulates PDE4D by phosphorylation at Ser715 (YQSTIPQsPSPAPDD).
  Evidence (PMID 10828059; Homo sapiens; The effect has been demonstrated using Q08499-2): These straddle the target residue, ser(579), for erk2 phosphorylation of pde4d3. Mutation of either or both of these docking sites prevented erk2 from being co-immunoprecipitated with pde4d3, ablated the ability of epidermal growth factor to inhibit pde4d3 through erk2 action in transfected cos cells, and attenuated the ability of erk2 to phosphorylate pde4d3 in vitro.